SynGO synapse annotation of Syn2
Organism: Mus musculus
Type: Gene Ontology causal activity model
Rationale: In this papers, authors used the synapsin I, II and III triple KO mouse and by introducing each synapsin isoform tried to investigate their function. They found that only synapsin II is able to rescue the synaptic depression phenotype of triple KO cultures (Fig.2 and Fig.3). Moreover, using fluorescent microscopy they found that synapsin II increases the density of synaptic vesicles (Fig.4) and the size of the synaptic vesicles reverse pool (Fig.6). Therefore, it can be concluded that synapsin II regulated the clustering of synaptic vesicles.. Experimental description: Neurons from synapsin TKO mice and their matching "triple"-wild-type (TWT) controls (Gitler et al., 2004b) were cultured as described previously (Gitler et al., 2004a; Nishiki and Augustine, 2004). 5/2/2018 Pim - Overexpressed Synapsin 2 is of rat species (traced back to PMID:15601943): " Plasmids expressing rat synapsins Ia, Ib, IIa, IIb..."

Annotated activities:
1. activity of Syn2 [cell-based assay, electrophysiology assay, knockout, over expression analysis, wide-field fluorescence microscopy: PMID 18945891]
   part of: synaptic vesicle clustering (occurs in glutamatergic synapse (part of hippocampal formation)) [PMID 18945891]

Gene products: Syn2